Reactions and enzymes of one metabolic pathway
1. creatinine + H2O = N-methylhydantoin + NH3
   enzyme: creatinine deaminase (EC 3.5.4.21)
   note: natural substrates
   ids: KEGG R02922; MetaCyc CREATININE-DEAMINASE-RXN; BRENDA BR29524
2. sarcosine + H2O + oxidized electron-transfer flavoprotein + H+ = glycine + formaldehyde + reduced electron-transfer flavoprotein
   enzyme: sarcosine dehydrogenase (EC 1.5.8.3) [Homo sapiens SARDH; Mus musculus Sardh]
   note: natural substrates, generic, protein
   ids: MetaCyc SARCOSINE-DEHYDROGENASE-RXN
3. ATP + N-methylhydantoin + 2 H2O = ADP + phosphate + N-carbamoylsarcosine
   enzyme: N-methylhydantoinase (ATP-hydrolysing) (EC 3.5.2.14)
   note: natural substrates
   ids: KEGG R03187; MetaCyc 3.5.2.14-RXN; BRENDA BR26104
4. N-carbamoylsarcosine + H2O = sarcosine + CO2 + NH3
   enzyme: N-carbamoylsarcosine amidase (EC 3.5.1.59)
   note: natural substrates
   ids: KEGG R01563; MetaCyc N-CARBAMOYLSARCOSINE-AMIDASE-RXN; BRENDA BR22703
5. sarcosine + H2O + O2 = glycine + formaldehyde + H2O2
   enzyme: sarcosine oxidase (formaldehyde-forming) (EC 1.5.3.1) [Homo sapiens PIPOX; Mus musculus Pipox; Arabidopsis thaliana At2g24580]; 4-methylaminobutanoate oxidase (formaldehyde-forming) (EC 1.5.3.19); no enzyme assigned
   note: natural substrates
   ids: KEGG R00610; MetaCyc SARCOX-RXN; SABIO-RK 1001; BRENDA BR36905
Gene names in square brackets are Swiss-Prot proteins with that EC number.

Pathway: creatinine degradation II (MetaCyc pathway; reactions matched in BKMS-react)